# Cyp11b2, cytochrome P450, family 11, subfamily b, polypeptide 2 (Mus musculus)

Lipid-related gene in the LIPID MAPS Proteome Database (LMP002089). Gene ID 13072. UniProt P15539.

Synonyms: Cpn2; Cyp11b; Cyp11b-2
Map Location: 15 D3 15 34.29 cM
Similarity: Belongs to the cytochrome P450 family.
GO function: heme binding (IEA); iron ion binding (IEA); steroid 11-beta-monooxygenase activity (IDA)
GO process: aldosterone biosynthetic process (IDA); drinking behavior (IMP); ion homeostasis (IMP); regulation of blood volume by renal aldosterone (IMP); regulation of systemic arterial blood pressure by circulatory renin-angiotensin (IMP)
GO component: mitochondrion (IDA)
Domains: Cytochrome P450; Cytochrome P450, conserved site; Cytochrome P450, mitochondrial